Regulated entity: cytidine 5'-monophosphate(2-)
Type: small molecule
Organism: Homo sapiens
Identifier: CHEBI:60377

Curated causal relations that act on it:
UCK1 (Uridine-cytidine kinase 1) up-regulates the quantity of cytidine 5'-monophosphate(2-) (small molecule) by chemical modification.
  Evidence (PMID 27239701; Homo sapiens): Uridine-cytidine kinase (UCK) is a pyrimidine ribonucleoside kinase that catalyses the first step of the pyrimidine salvage pathway, the phosphorylation of uridine and cytidine to UMP and CMP, respectively.
  Evidence (PMID 11306702): Phosphorylation of uridine and cytidine nucleoside analogs by two human uridine-cytidine kinases. We have cloned the cDNA of two human UCKs. The approximately 30-kDa proteins, named UCK1 and UCK2, were expressed in Escherichia coli and shown to catalyze the phosphorylation of Urd and Cyd. The enzymes did not phosphorylate deoxyribonucleosides or purine ribonucleosides.

UCK2 (Uridine-cytidine kinase 2) up-regulates the quantity of cytidine 5'-monophosphate(2-) (small molecule) by chemical modification.
  Evidence (PMID 27239701; Homo sapiens): Uridine-cytidine kinase (UCK) is a pyrimidine ribonucleoside kinase that catalyses the first step of the pyrimidine salvage pathway, the phosphorylation of uridine and cytidine to UMP and CMP, respectively.
  Evidence (PMID 11306702): Phosphorylation of uridine and cytidine nucleoside analogs by two human uridine-cytidine kinases. We have cloned the cDNA of two human UCKs. The approximately 30-kDa proteins, named UCK1 and UCK2, were expressed in Escherichia coli and shown to catalyze the phosphorylation of Urd and Cyd. The enzymes did not phosphorylate deoxyribonucleosides or purine ribonucleosides.

UCKL1 (Uridine-cytidine kinase-like 1) up-regulates the quantity of cytidine 5'-monophosphate(2-) (small molecule) by chemical modification.
  Evidence (PMID 35583288; Homo sapiens): Uridine-cytidine kinase like-1 (UCKL-1) is a largely uncharacterized protein with high sequence similarity to other uridine-cytidine kinases (UCKs). UCKs play an important role in the pyrimidine salvage pathway, catalyzing the phosphorylation of uridine and cytidine to UMP and CMP, respectively.

cytidine (small molecule) up-regulates the quantity of cytidine 5'-monophosphate(2-) (small molecule) as its precursor.
  Evidence (PMID 35583288; Homo sapiens): Uridine-cytidine kinase like-1 (UCKL-1) is a largely uncharacterized protein with high sequence similarity to other uridine-cytidine kinases (UCKs). UCKs play an important role in the pyrimidine salvage pathway, catalyzing the phosphorylation of uridine and cytidine to UMP and CMP, respectively.
  Evidence (PMID 27239701; Homo sapiens): Uridine-cytidine kinase (UCK) is a pyrimidine ribonucleoside kinase that catalyses the first step of the pyrimidine salvage pathway, the phosphorylation of uridine and cytidine to UMP and CMP, respectively.
  Evidence (PMID 11306702): Phosphorylation of uridine and cytidine nucleoside analogs by two human uridine-cytidine kinases. We have cloned the cDNA of two human UCKs. The approximately 30-kDa proteins, named UCK1 and UCK2, were expressed in Escherichia coli and shown to catalyze the phosphorylation of Urd and Cyd. The enzymes did not phosphorylate deoxyribonucleosides or purine ribonucleosides.
  Evidence (PMID 20637175; Homo sapiens): Human deoxycytidine kinase (dCK4; EC 2.7.1.74) catalyzes the phosphorylation of 2′-deoxycytidine (dCyd), 2′-deoxyadenosine and 2′-deoxyguanosine to their corresponding monophosphate forms, using ATP or UTP as phosphoryl donors. This reaction is the first and rate-limiting step of the deoxyribonucleoside salvage pathway, which provides deoxynucleoside triphosphates for DNA replication and repair as an alternative to de novo nucleotide synthesis

DCK (Deoxycytidine kinase) down-regulates the quantity of cytidine 5'-monophosphate(2-) (small molecule) by chemical modification.
  Evidence (PMID 20637175; Homo sapiens): Human deoxycytidine kinase (dCK4; EC 2.7.1.74) catalyzes the phosphorylation of 2′-deoxycytidine (dCyd), 2′-deoxyadenosine and 2′-deoxyguanosine to their corresponding monophosphate forms, using ATP or UTP as phosphoryl donors. This reaction is the first and rate-limiting step of the deoxyribonucleoside salvage pathway, which provides deoxynucleoside triphosphates for DNA replication and repair as an alternative to de novo nucleotide synthesis